astragaloside A
Mus musculus, Comparative Toxicogenomics Database, MeSH C052064

Astragaloside A results in increased expression of protein:
- Aqp9, Ccnd1, Pcna (PMID 37918281)
- Hmox1 (PMID 25422538)

Astragaloside A results in increased expression of mRNA:
- Aqp9 (PMID 37918281)
- Hmox1 (PMID 25422538)

Astragaloside A affects the localization of protein:
- Nfe2l2 (PMID 25422538)

Interactions in context:
- [astragaloside A co-treated with ginsenoside Rg1 co-treated with ginsenoside Rb1 co-treated with notoginsenoside R1] results in increased expression of HMOX1 mRNA (PMID 25422538)
- [astragaloside A co-treated with ginsenoside Rg1 co-treated with ginsenoside Rb1 co-treated with notoginsenoside R1] results in increased expression of HMOX1 protein (PMID 25422538)
- astragaloside A inhibits the reaction [[Iron-Dextran Complex results in increased abundance of Iron] which results in increased expression of IL6 protein] (PMID 33285147)
- [astragaloside A co-treated with ginsenoside Rg1 co-treated with ginsenoside Rb1 co-treated with notoginsenoside R1] affects the localization of NFE2L2 protein (PMID 25422538)
- astragaloside A inhibits the reaction [[Iron-Dextran Complex results in increased abundance of Iron] which results in decreased expression of RHO mRNA] (PMID 33285147)
- astragaloside A inhibits the reaction [[Iron-Dextran Complex results in increased abundance of Iron] which results in decreased expression of RPE65 mRNA] (PMID 33285147)
- astragaloside A inhibits the reaction [[Iron-Dextran Complex results in increased abundance of Iron] which results in increased expression of TNF protein] (PMID 33285147)

Effects on cell and tissue processes:
- astragaloside A inhibits the reaction [[Iron-Dextran Complex results in increased abundance of Iron] which results in decreased cytochrome-c oxidase activity], in Retina, Mitochondria (PMID 33285147)
- astragaloside A promotes the reaction [INS protein results in increased establishment of protein localization to plasma membrane], in 3T3-L1 Cells (PMID 30591588)
- astragaloside A promotes the reaction [[INS protein results in increased establishment of protein localization to plasma membrane] which affects the localization of SLC2A4 protein], in 3T3-L1 Cells (PMID 30591588)
- [astragaloside A co-treated with ginsenoside Rg1 co-treated with ginsenoside Rb1 co-treated with notoginsenoside R1] affects glutathione metabolic process, in Brain (PMID 25422538)
- [[astragaloside A co-treated with ginsenoside Rg1 co-treated with ginsenoside Rb1 co-treated with notoginsenoside R1] affects glutathione metabolic process] which results in increased abundance of Glutathione, in Brain (PMID 25422538)
- astragaloside A inhibits the reaction [[[Iron-Dextran Complex results in increased abundance of Iron] which affects glutathione metabolic process] which results in decreased abundance of Glutathione], in Retina (PMID 33285147)
- astragaloside A inhibits the reaction [[[Iron-Dextran Complex results in increased abundance of Iron] which affects glutathione metabolic process] which results in increased abundance of Glutathione Disulfide], in Retina (PMID 33285147)
- [astragaloside A co-treated with ginsenoside Rg1 co-treated with ginsenoside Rb1 co-treated with notoginsenoside R1] results in decreased lipid oxidation, in Brain (PMID 25422538)
- astragaloside A results in decreased lipid oxidation, in Brain (PMID 25422538)
- [astragaloside A co-treated with ginsenoside Rg1 co-treated with ginsenoside Rb1 co-treated with notoginsenoside R1] results in decreased positive regulation of nitric oxide biosynthetic process, in Brain (PMID 25422538)
- astragaloside A results in decreased positive regulation of nitric oxide biosynthetic process, in Brain (PMID 25422538)
- [astragaloside A co-treated with ginsenoside Rg1 co-treated with ginsenoside Rb1 co-treated with notoginsenoside R1] results in decreased positive regulation of oxidative stress-induced neuron death, in Brain (PMID 25422538)
- astragaloside A results in decreased positive regulation of oxidative stress-induced neuron death, in Brain (PMID 25422538)
- [astragaloside A co-treated with ginsenoside Rg1 co-treated with ginsenoside Rb1 co-treated with notoginsenoside R1] results in increased positive regulation of superoxide dismutase activity, in Brain (PMID 25422538)
